RASD2 (RASD family, member 2)
Signalling relations curated in SPIKE. Organism: Homo sapiens.

- Upstream: PRDM1 inhibits (-) RASD2 by transcription regulation [Severa 2006, PMID 16849320]
- Interacts with: RABAC1 (Y2H) [PMID 19060904]